Peptidoglycan biosynthesis in Campylobacter hominis (strain ATCC BAA-381 / DSM 21671 / CCUG 45161 / LMG 19568 / NCTC 13146 / CH001A)

Class: Cell wall biogenesis

Member: Phospho-N-acetylmuramoyl-pentapeptide-transferase, gene mraY (CHAB381_1594), UniProt A7I3M7, EC 2.7.8.13
  UDP-N-acetyl-alpha-D-muramoyl-L-alanyl-gamma-D-glutamyl-meso-2,6-diaminopimeloyl-D-alanyl-D-alanine + di-trans,octa-cis-undecaprenyl phosphate = di-trans,octa-cis-undecaprenyl diphospho-N-acetyl-alpha-D-muramoyl-L-alanyl-D-glutamyl-meso-2,6-diaminopimeloyl-D-alanyl-D-alanine + UMP [RHEA:28386]
  Cofactors: Mg(2+)
  Location: Cell inner membrane; Multi-pass membrane protein
  Evidence for the pathway: by sequence model
Member: UDP-N-acetylglucosamine 1-carboxyvinyltransferase, gene murA (CHAB381_0919), UniProt A7I1U0, EC 2.5.1.7
  phosphoenolpyruvate + UDP-N-acetyl-alpha-D-glucosamine = UDP-N-acetyl-3-O-(1-carboxyvinyl)-alpha-D-glucosamine + phosphate [RHEA:18681]
  Location: Cytoplasm
  Evidence for the pathway: by sequence model
Member: UDP-N-acetylglucosamine--N-acetylmuramyl-(pentapeptide) pyrophosphoryl-undecaprenol N-acetylglucosamine transferase, gene murG (CHAB381_1048), UniProt A7I265, EC 2.4.1.227
  di-trans,octa-cis-undecaprenyl diphospho-N-acetyl-alpha-D-muramoyl-L-alanyl-D-glutamyl-meso-2,6-diaminopimeloyl-D-alanyl-D-alanine + UDP-N-acetyl-alpha-D-glucosamine = di-trans,octa-cis-undecaprenyl diphospho-[N-acetyl-alpha-D-glucosaminyl-(1->4)]-N-acetyl-alpha-D-muramoyl-L-alanyl-D-glutamyl-meso-2,6-diaminopimeloyl-D-alanyl-D-alanine + UDP + H(+) [RHEA:31227]
  Location: Cell inner membrane; Peripheral membrane protein; Cytoplasmic side
  Function: Cell wall formation. Catalyzes the transfer of a GlcNAc subunit on undecaprenyl-pyrophosphoryl-MurNAc-pentapeptide (lipid intermediate I) to form undecaprenyl-pyrophosphoryl-MurNAc-(pentapeptide)GlcNAc (lipid intermediate II).
  Evidence for the pathway: by sequence model
